a cis-methoxy-C59-meroacyl-[acp] (cpd28383) in ModelSEED biochemistry

formula C73H140N3O10PR2S, charge 0; SMILES *[NH2+][C@@H](COP(=O)([O-])OCC(C)(C)[C@@H](O)C(=O)NCCC(=O)NCCSC(=O)CCCCCCCCCCCCCCCCCC1CC1CCCCCCCCCCCCCCCCC(OC)C(C)CCCCCCCCCCCCCCCCCC)C(*)=O

Synonyms: cis-19-CP-37-Mex-38-Me-C59-ACPs

MetaCyc cis-19-CP-37-Mex-38-Me-C59-ACPs

Formed in:
- a cis-delta19-37-hydroxy-38-methyl-C57:1-[acp] <=> a cis-methoxy-C59-meroacyl-[acp] (rxn26598, EC 2.1.1.-)
- S-Adenosyl-L-methionine + a cis-delta19-37-methoxy-38-methyl-C57:1-[acp] <=> S-Adenosyl-homocysteine + H+ + a cis-methoxy-C59-meroacyl-[acp] (rxn44087)
Consumed in:
- ATP + a cis-methoxy-C59-meroacyl-[acp] <=> ADP + Phosphate + ACP + CPD1G-204 (rxn26649, EC 2.3.1.86)
- H2O + ATP + a cis-methoxy-C59-meroacyl-[acp] <=> PPi + ACP + CPD1G-204 (rxn43379)